References for The Gp27/5 T4-baseplate (T4-BP) Family (TC 1.K.1)

Aksyuk, A.A., P.G. Leiman, L.P. Kurochkina, M.M. Shneider, V.A. Kostyuchenko, V.V. Mesyanzhinov, and M.G. Rossmann. (2009). The tail sheath structure of bacteriophage T4: a molecular machine for infecting bacteria. EMBO. J. 28: 821-829.
Hu, B., W. Margolin, I.J. Molineux, and J. Liu. (2015). Structural remodeling of bacteriophage T4 and host membranes during infection initiation. Proc. Natl. Acad. Sci. USA 112: E4919-4928.
Leiman, P.G., F. Arisaka, M.J. van Raaij, V.A. Kostyuchenko, A.A. Aksyuk, S. Kanamaru, and M.G. Rossmann. (2010). Morphogenesis of the T4 tail and tail fibers. Virol J 7: 355.
Pukatzki, S., A.T. Ma, A.T. Revel, D. Sturtevant, and J.J. Mekalanos. (2007). Type VI secretion system translocates a phage tail spike-like protein into target cells where it cross-links actin. Proc. Natl. Acad. Sci. USA 104: 15508-15513.
Rossmann, M.G., V.V. Mesyanzhinov, F. Arisaka, and P.G. Leiman. (2004). The bacteriophage T4 DNA injection machine. Curr. Opin. Struct. Biol. 14: 171-180.
Shneider, M.M., S.A. Buth, B.T. Ho, M. Basler, J.J. Mekalanos, and P.G. Leiman. (2013). PAAR-repeat proteins sharpen and diversify the type VI secretion system spike. Nature 500: 350-353.